Causal activity model. Organism: Mus musculus.

1. activity of 3425401B19Rik [mutant phenotype: PMID 38950288]
   is causally upstream of or within heart development [mutant phenotype: PMID 38950288]

2. activity of 3425401B19Rik [mutant phenotype: PMID 38950288]
   is causally upstream of or within heart morphogenesis [mutant phenotype: PMID 38950288]

3. activity of 3425401B19Rik [mutant phenotype: PMID 38950288]
   is causally upstream of or within cardiac muscle cell differentiation [mutant phenotype: PMID 38950288]

4. activity of 3425401B19Rik [mutant phenotype: PMID 38950288]
   is causally upstream of or within cardiac muscle cell contraction [mutant phenotype: PMID 38950288]

Gene products: 3425401B19Rik

Model: 3425401B19Rik mouse PMID:38950288